Censavudine (USAN)
KEGG drug D10550
Also called: Festinavir

[Properties]
* Formula: C12H12N2O4
* Exact mass: 248.0797
* Mol weight: 248.23

[Efficacy]
* Antiviral, Reverse transcriptase inhibitor

[Targets]
* HIV-1 reverse transcriptase

[Pathways of the targets]
* Viral genome structure (ko03230)
* Viral replication (ko03240)
* Viral life cycle - HIV-1 (ko03250)

[Class]
* Antiviral
* DG01890  Nucleoside reverse transcriptase inhibitor (NRTI)
* DG03346  Zidovudine type antiviral

[Classification]
* Drug groups > Antiviral > DG01890  Nucleoside reverse transcriptase inhibitor (NRTI) > DG03346  Zidovudine type antiviral
* Antimicrobials > Antivirals > Genome replication inhibitor > HIV reverse transcriptase inhibitor

[Cross-references]
* CAS: 634907-30-5
* PubChem: 254741512
